Pathway figure: MicroRNA-202 as a Diagnostic Biomarker and a Potential Tumor Suppressor
Paper: The microRNA-202 as a Diagnostic Biomarker and a Potential Tumor Suppressor. Emad A. Ahmed, et al. Int J Mol Sci. 2022 Jun;23(11):5870. PMC9180238, F1
Candidate Homo sapiens genes, from OCR of the figure and alias matching: MTOR, NORAD, FOXR2, KRAS, MTDH, PTEN, MYCN, MALAT1

Caption: Downstream and upstream signaling involved in miR-202’s suppressor functions. A simplified scheme of the complex circuitry around miR-202 in normal and in cancer cells. In a normal cell (left detail), the lncRNAs like MALAT1 and NORAD and oncogenes display low expression levels, allowing higher levels of miR-202, which prevents an increased expression of tumor promoting genes, such as KRAS, FOXR2, and MTDH, and allows miR-202 to act on other downstream target molecules. miR-202 is also important for normal activation and phosphorylation events in the AKT pathway. In the cancer cell (right detail), the lncRNAs MALAT1 and NORAD as well as oncogenes reduce miR-202 expression leading to miR-202’s degradation and upregulation of cancer-promoting pathways as well as downregulation of apoptosis, which fuels tumor progression.
